Msh6: innate immunity interactions
Curated in InnateDB. Organism: Mus musculus.

- Eed interacts with Msh6 (physical association). coimmunoprecipitation, stem cell, embryo, PMID 24457600; affinity chromatography technology, PMID 24457600
- Tal1 interacts with Msh6 (physical association; Msh6 dna). chromatin immunoprecipitation assay, hematopoietic progenitor cell, hematopoietic cell line, PMID 19346495